# The SPP1 Holin (SPP1 Holin) Family (TC 1.E.31)

Transporter Classification Database family. Class 1: Channels/Pores; subclass 1.E: Holins. 22 transport systems.

1.E.31.1.1  Lactococcus lactis phage Phi31 holin of the Holin SPP1 or Phage_holin family (Durmaz and Klaenhammer 2007).
Example: Holin of phage Phi31 [Firmicute phage]
Protein: Q05HN0 - Holin - Lactococcus phage phi31 - 2 TMS

1.E.31.1.2  Prophage L54a holin of the SPP1 family
Example: Holin of Staphylococcus aureus [Firmicute prophage]
Protein: D6UAC3 - SPP1 family prophage L54a - Staphylococcus aureus subsp. aureus ATCC 51811 - 1 TMS

1.E.31.1.3  Holin of 74 aas and 2 TMSs
Example: Holin of Bacillus pumilus [Firmicutes]
Protein: A8FHM2 - Holin - Bacillus pumilus (strain SAFR-032) - 2 TMS

1.E.31.1.4  Holin
Example: Holin of Streptococcus gallolyticus [Firmicutes]
Protein: D3HHL3 - Phage lysis protein, holin - Streptococcus gallolyticus (strain UCN34) - 1 TMS

1.E.31.1.5  Holin
Example: Holin of Bifidobacterium calenulatum [Actinobacteria]
Protein: B6XUG7 - Putative uncharacterized protein - Bifidobacterium catenulatum DSM 16992 = JCM 1194 - 2 TMS

1.E.31.1.6  Holin XhlB (Krogh et al. 1998).
Example: Holin XhlB of Bacillus subtilis prophage PBSX [Firmicutes]
Protein: xhlB (Q99163) - Holin - Bacillus subtilis (strain 168) - 2 TMS - Membrane / Single-pass membrane protein

1.E.31.1.7  Holin XpaG2 (Kyogoku and Sekiguchi 1996).
Example: X[aG2 pf Bacillus licheniformis [Firmicutes]
Protein: P70925 - XpaL2 homologous protein - Bacillus licheniformis - 2 TMS

1.E.31.1.8  Holin-like protein
Example: Holin-like protein of Bifidobacterium longum [Actinobacteria]
Protein: Q8G787 - Holin-like protein similar to orf of bacteriophage BK5-T - Bifidobacterium longum (strain NCC 2705) - 2 TMS

1.E.31.1.9  Putative holin
Example: Putative holin of Bacillus phage BPS13 [Firmicute phage]
Protein: J9PTU8 - Putative holin - Bacillus phage BPS13 - 2 TMS

1.E.31.1.10  Putative holin
Example: Putative holin of Brochithrix phage A9 [Firmicute phage]
Protein: D9J0V0 - Gp153 - Brochothrix phage A9 - 2 TMS

1.E.31.1.11  XhlB holin of 109 aas; belongs to the SPP1 family.
Example: XhlB of Staphylococcus epidermidis [Firmicutes]
Protein: Q5HMI0 - Prophage, holin, SPP1 family - Staphylococcus epidermidis (strain ATCC 35984 / RP62A) - 2 TMS

1.E.31.1.12  XhlB holin of 87 aas and 2 TMSs (Aunpad and Panbangred 2012).
Example: XhlB holin of Bacillus pumilus [Firmicutes]
Protein: A8FGM9 - Holin XhlB - Bacillus pumilus (strain SAFR-032) - 2 TMS

1.E.31.1.13  Two component holin, requiring two non-homologous small proteins, the gene 26 product (O48472; 82 aas, 2 TMSs, a member of family TC# 1.E.31) and the gene 24.1 product (O48470; 83 aas; 1 C-terminal TMS, not homologous to members of family 1.E.31) (Fernandes and São-José 2017).
Example: Holin of Bacillus phage SPP1 Orf26 Orf24.1
Proteins: 26 (O48472) - Putative antiholin - Bacillus phage SPP1 (Bacteriophage SPP1) - 2 TMS; 24.1 (O48470) - Holin-like protein 24.1 - Bacillus phage SPP1 (Bacteriophage SPP1) - 1 TMS

1.E.31.1.14  Two component holin, requiring two non-homologous small proteins, one of 87 aas and 2 TMSs (E0U1U5), a member of family TC# 1.E.31, and another gene product, XhlA, of 89 aas with 1 C-terminal TMS (P39798), not homologous to members of family 1.E.31 (Fernandes and São-José 2017).
Example: Holin of Bacillus phage PBSX Orf of 87 aas and 2 TMSs (E0U1U5) Orf of 89 aas and 1 C-terminal TMS (P39798)
Proteins: E0U1U5 - Bacteriophage PBSX holin - Bacillus subtilis subsp. spizizenii (strain ATCC 23059 / NRRL B-14472 / W23) - 2 TMS; xhlA (P39798) - Protein XhlA - Bacillus subtilis (strain 168) - 1 TMS

1.E.31.1.15  Holin-like protein of 81 aas and 2 TMSs. The holin and autolyin interact directly (Jin et al. 2013).
Example: Holin of Geobacillus virus E3
Protein: YP_009223759.1 - holin-like protein - Geobacillus virus E3 - 2 TMS

1.E.31.1.16  Holin V of 99 aas and 2 TMSs. Its function as a holin protein was confirmed as its expression in E. coli impaired cell growth and viability while holV expression in B. thuringiensis led to bacterial lysis, which was enhanced by coexpressing the holin with its cognate endolysin (Leprince et al. 2022).
Substrates: protein
Protein: USE63114.1 - holin V - Bacillus phage Vp4 - 2 TMS

1.E.31.2.1  Putative holin of 77 aas and 2 TMSs
Example: Putative holin of Bacillus thuringiensis [Bacilli (Firmicutes)]
Protein: C3D6C0 - Uncharacterized protein - Bacillus thuringiensis serovar thuringiensis str. T01001 - 2 TMS

1.E.31.2.2  Putative holin of 77 aas and 2 TMS
Example: Putative holin of Bacillus cereus [Bacilli (Firmicutes)]
Protein: C2QXH3 - Uncharacterized protein - Bacillus cereus ATCC 4342 - 2 TMS

1.E.31.2.3  Holin
Example: Holin of Bacillus cereus [Firmicutes]
Protein: C2TBJ9 - Uncharacterized protein - Bacillus cereus 95/8201 - 2 TMS

1.E.31.2.4  Putative holin
Example: Putative holin of Brevibacterium laterosporus [Actinobacteria]
Protein: F7TYE5 - Putative uncharacterized protein - Brevibacillus laterosporus LMG 15441 - 2 TMS

1.E.31.3.1  Putative holin (Orf041) of Staphylococcal phage 2683
Example: Holin of Staphylococcus aureus phage 2683 [Firmicute phage]
Protein: Q4ZD59 - ORF041 - Staphylococcus phage 2638A - 2 TMS

1.E.31.3.2  Putative firmicute holin
Example: Putative holin of Solibacillus silvestris [Firmicutes]
Protein: F2F2N1 - Phosphotransferase system IIC component, glucose/maltose/N-acetylglucosamine-specific - Solibacillus silvestris (strain StLB046) - 2 TMS